Pathway: GMP biosynthesis
Organism: Pseudomonas aeruginosa (strain ATCC 15692 / DSM 22644 / CIP 104116 / JCM 14847 / LMG 12228 / 1C / PRS 101 / PAO1)

Class: Purine metabolism

Sub-pathway: GMP from XMP (L-Gln route)
Step 1 of 1: GMP synthase [glutamine-hydrolyzing], gene guaA (PA3769), UniProt Q9HXM6, EC 6.3.5.2
  XMP + L-glutamine + ATP + H2O = GMP + L-glutamate + AMP + diphosphate + 2 H(+) [RHEA:11680]
  Function: Catalyzes the synthesis of GMP from XMP.
